Protein: ZBTB33 (zinc finger and BTB domain containing 33)
Species: Homo sapiens
Database: PhosphoSitePlus regulatory sites
Protein type: C2H2-type zinc finger protein; DNA-binding; Transcription factor
UniProt: Q86T24

Modified sites with a known effect (2):
- K42 sumoylation: TVIVEDRkFRAHKNI | process: apoptosis, inhibited; transcription, induced | PMID 29472715
- T606 phosphorylation: YLSDRSStIPAMKDD | function: molecular association, regulation | process: carcinogenesis, inhibited; cell growth, inhibited; transcription, induced; cell motility, inhibited | protein binding: 14-3-3 sigma (induced); 14-3-3 zeta (induced); 14-3-3 epsilon (induced); 14-3-3 gamma (induced) | PMID 35851744
